A KEGG ortholog group

Reactions catalysed
  Caffeoyl-CoA + Quinate <=> CoA + Chlorogenate (R01945)
  p-Coumaroyl-CoA + Shikimate <=> CoA + 4-Coumaroylshikimate (R02416)
  p-Coumaroyl-CoA + Quinate <=> CoA + p-Coumaroyl quinic acid (R07432)
  5-O-Caffeoylshikimic acid + CoA <=> Caffeoyl-CoA + Shikimate (R07433)

Pathways
  Phenylpropanoid biosynthesis (map00940)
  Flavonoid biosynthesis (map00941)
  Stilbenoid, diarylheptanoid and gingerol biosynthesis (map00945)
  Metabolic pathways (map01100)
  Biosynthesis of secondary metabolites (map01110)

Modules
  Monolignol biosynthesis, phenylalanine/tyrosine => monolignol (M00039)

Functional classification
  Enzymes > 2. Transferases > 2.3  Acyltransferases > 2.3.1  Transferring groups other than aminoacyl groups > 2.3.1.133  this ortholog

This ortholog is shikimate O-hydroxycinnamoyltransferase.
KEGG ortholog K13065
Symbol: HCT
EC: 2.3.1.133

Genes in model organisms
  Arabidopsis thaliana (thale cress): SHT, HCT, AT5G57840
  Oryza sativa japonica (Japanese rice): HCT3, HCT4, 4344921, 4346205, 4347092, 4349948, 9268895

Cross-references
  GO: 0047172

References
  Hoffmann L et al. Silencing of hydroxycinnamoyl-coenzyme A shikimate/quinate hydroxycinnamoyltransferase affects phenylpropanoid biosynthesis. Plant Cell 16:1446-65 (2004) doi:10.1105/tpc.020297
  Hoffmann L et al. Purification, cloning, and properties of an acyltransferase controlling shikimate and quinate ester intermediates in phenylpropanoid metabolism. J Biol Chem 278:95-103 (2003) doi:10.1074/jbc.M209362200
